Mefexamide (USAN/INN)
KEGG drug D04894

[Properties]
  Formula: C15H24N2O3
  Exact mass: 280.1787
  Mol weight: 280.36

[Efficacy]
  Stimulant (central)

[Cross-references]
  CAS: 1227-61-8
  PubChem: 47206658
  LigandBox: D04894
  J-GLOBAL: J7.466G
